Organism: Homo sapiens

Regulation collected from pathway and interaction resources:
1. FOXP3 (Forkhead box protein P3) regulates transcription of [this gene product] [HTRIdb; PMID 20554955]
2. Binding partners, no direction known: HLA-A [HINT, IntAct, Lit-BM-17; PMID 24163410, 26439010, 34591642]

Intercellular roles and location: intracellular, plasma membrane, transmembrane, transmembrane predicted

Target: TAPBPL
Identifier: Q9BX59
Protein name: Tapasin-related protein